# Ngf
Organism: Mus musculus
Protein name: Beta-nerve growth factor

Receptors in cell-cell communication lists:
Ngfr (Tumor necrosis factor receptor superfamily member 16): listed by Baccin 2020, Cain 2020, CellChatDB v2, CellTalkDB, ConnectomeDB2025, Ding 2016, LIANA mouse consensus, NicheNet v1, OmniPath ligrecextra, Skelly 2018, Yuzwa 2016; NGF signalling; secreted signaling; KEGG: mmu04060; inferred from the human pair; stimulation; GrowthFactor; secreted ligand; curators' verdict: not expressed; PMID 22155786, 14985763, 2157470, 14699954, 15131306, 16893414, 3037029, 11114882, 1714587, 11729324, 22227462, 2172988, 1372492, 15258592, 10764727, 24224055, 9775403
Ntrk1 (High affinity nerve growth factor receptor): listed by Baccin 2020, Cain 2020, CellChatDB v2, CellTalkDB, ConnectomeDB2025, LIANA mouse consensus, NicheNet v1, OmniPath ligrecextra, Skelly 2018, Yuzwa 2016; NT signalling; secreted signaling; inferred from the human pair; stimulation; GrowthFactor; secreted ligand; curators' verdict: not expressed; PMID 27908981, 19357131, 10490030, 14985763, 2157470, 7679912, 29325876, 8155326, 17409494, 23772401, 28090201, 17145710, 22666365, 19126759, 11114882, 10713102, 12067229, 1849459, 9083066, 9857023, 31871542, 9290260, 11729324, 1706478, 9547236, 17404842, 30808933, 11738045, 25611061, 24224055, 17196528, 9775403, 27229480
Sorcs3 (VPS10 domain-containing receptor SorCS3): listed by Baccin 2020, Cain 2020, CellTalkDB, ConnectomeDB2025, LIANA mouse consensus, NicheNet v1, OmniPath ligrecextra, Skelly 2018, Yuzwa 2016; inferred from the human pair; predicted; GrowthFactor; secreted ligand; curators' verdict: not expressed; PMID 24715575, 15710408
Sort1 (Sortilin): listed by Baccin 2020, Cain 2020, CellTalkDB, LIANA mouse consensus, NicheNet v1, OmniPath ligrecextra, Skelly 2018, Yuzwa 2016; GrowthFactor; secreted ligand; curators' verdict: incorrect; PMID 14985763, 19122660, 20159974
Maged1 (Melanoma-associated antigen D1): listed by Cain 2020, LIANA mouse consensus, OmniPath ligrecextra, Skelly 2018; PMID 32196115
Sorcs2 (VPS10 domain-containing receptor SorCS2): listed by CellTalkDB, ConnectomeDB2025, LIANA mouse consensus, NicheNet v1; predicted; PMID 30061605
Kidins220: listed by Cain 2020, LIANA mouse consensus, Skelly 2018
Trpv1 (Transient receptor potential cation channel subfamily V member 1): listed by CellTalkDB, LIANA mouse consensus, NicheNet v1; predicted; PMID 30560783
A0A1Y7VME9: listed by OmniPath ligrecextra; stimulation; PMID 32196115
Bex3 (Protein BEX3): listed by OmniPath ligrecextra; PMID 32196115
Erbb2 (Receptor tyrosine-protein kinase erbB-2): listed by LIANA mouse consensus
Ncstn (Nicastrin): listed by NicheNet v1; predicted
Ntrk3 (NT-3 growth factor receptor): listed by CellTalkDB; PMID 18203754, 22465479
Pik3cb (Phosphatidylinositol 4,5-bisphosphate 3-kinase catalytic subunit beta isoform): listed by NicheNet v1; predicted
Ror1 (Inactive tyrosine-protein kinase transmembrane receptor ROR1): listed by NicheNet v1; predicted
Rora (Nuclear receptor ROR-alpha): listed by Yuzwa 2016